Retinal (cpd00304) in ModelSEED biochemistry

formula C20H28O, charge 0, mass 284.0; SMILES CC1=C(/C=C/C(C)=C/C=C/C(C)=C/C=O)C(C)(C)CCC1; InChIKey NCYCYZXNIZJOKI-OVSJKPMPSA-N

Synonyms: (2E,4E,6E,8E)-3,7-dimethyl-9-(2,6,6-trimethylcyclohex-1-en-1-yl)nona-2,4,6,8-tetraenal; all-trans-Vitamin A aldehyde; all-trans-retinal; all-trans-retinene; E-retinal; Retinene; Vitamin A aldehyde; all-E-retinal

KEGG C00376; MetaCyc RETINAL; ChEBI 17898; BiGG retinal

Formed in:
- O2 + beta-Carotene => 2 Retinal (rxn00025, EC 1.13.11.63, 1.14.99.36)
- NAD + Retinol <=> NADH + H+ + Retinal (rxn01530, EC 1.1.1.1, 1.1.1.105)
- NADP + Retinol <=> NADPH + H+ + Retinal (rxn11890, EC 1.1.1.-, 1.1.1.300)
- O2 + all-trans-8'-Apo-beta-carotenal => Retinal + (2E,4E,6E)-2,6-Dimethylocta-2,4,6-trienedial (rxn16443, EC 1.13.11.75, 1.14.99.41)
- H2O + Metarhodopsins-II <=> Retinal + Aporhodopsins (rxn22995)
- 2 NADH + 2 O2 + 2 H+ + beta-Carotene => 2 H2O + 2 NAD + Retinal + 11-cis-Retinal (rxn23621, EC 1.14.13.-)
- Acceptor + 15,15'-dihydroxy-beta-carotene <=> 2 Retinal + Donor-H2 (rxn23663)
- Retinal [outside] <=> Retinal [inside] (rxn34451)
- H2O + Metarhodopsin <=> 2 H+ + Retinal (rxn35461)
- NADP + Phytol => NADPH + 11 H+ + Retinal (rxn39031, EC 1.1.1.71)
- NAD + Phytol => NADH + 11 H+ + Retinal (rxn39032, EC 1.1.1.71)
- A + 15,15'-dihydroxy-beta-carotene <=> 2 Retinal + AH2 (rxn39997)
- O2 + beta-Carotene => Retinal + 11-cis-Retinal (rxn41484, EC 1.13.11.65)
- O2 + Retinol + reduced [NADPH--hemoprotein reductase] <=> 2 H2O + H+ + Retinal + oxidized [NADPH--hemoprotein reductase] (rxn51483)
- O2 + Retinol + Reduced flavin <=> 2 H2O + H+ + Retinal + Flavin (rxn58936)
Consumed in:
- H2O + NAD + Retinal => NADH + 2 H+ + Tretin M (rxn01529, EC 1.2.1.36)
- H2O + O2 + Retinal => H2O2 + H+ + Tretin M (rxn01531, EC 1.2.3.1, 1.2.3.11)
- Retinal <=> 11-cis-Retinal (rxn01532, EC 5.2.1.3)
- Retinal <=> Metarhodopsin (rxn01533)
- Retinal <=> Iodopsin (rxn01534)
- Retinal => 2 H+ + Retinene 2 (rxn01535)
- Retinal <=> Iodopsin + hn (rxn15305)
- NADPH + 3 H+ + Retinal => NADP + Abietol (rxn39027, EC 1.1.1.71)
- NADH + 3 H+ + Retinal => NAD + Abietol (rxn39028, EC 1.1.1.71)
- O2 + Retinal + reduced [NADPH--hemoprotein reductase] <=> H2O + 2 H+ + Tretin M + oxidized [NADPH--hemoprotein reductase] (rxn51482)